# Phosphopantetheine adenylyltransferase (coaD, b3634, UniProt P0A6I6); also called Dephospho-CoA pyrophosphorylase, Pantetheine-phosphate adenylyltransferase, PPAT

Organism: Escherichia coli K-12 MG1655
EC: 2.7.7.3
Location: Cytoplasm
General function: Involved in catalytic activity
Specific function: Reversibly transfers an adenylyl group from ATP to 4'- phosphopantetheine, yielding dephospho-CoA (dPCoA) and pyrophosphate

## Reactions
4'-phosphopantetheine + Adenosine triphosphate + Hydrogen ion => Pyrophosphate + Dephospho-CoA

## Pathways
Pantothenate and CoA biosynthesis (PW000828)

## Metabolites
3'-dephospho-CoA; 4'-phosphopantetheine; Adenosine triphosphate; Dephospho-CoA; Hydrogen ion; Pantetheine 4'-phosphate; pantotheine 4'-phosphate; Pyrophosphate

## Gene Ontology
Function: adenylyltransferase activity; catalytic activity; nucleotidyltransferase activity; pantetheine-phosphate adenylyltransferase activity; transferase activity; transferase activity, transferring phosphorus-containing groups
Process: biosynthetic process; cellular metabolic process; coenzyme A biosynthetic process; coenzyme biosynthetic process; coenzyme metabolic process; cofactor metabolic process; metabolic process

## References
PMID 9278503, PMID 2033061, PMID 10480925, PMID 16738553, PMID 11812124, PMID 10205156, PMID 1577693, PMID 8041620